Fgfr4: innate immunity interactions
Curated in InnateDB. Organism: Mus musculus.

- Complex of 291 interactors (physical association; G3bp1 rna, Mug1 rna, Sepsecs rna, Kif24 rna, Rtn3 rna, Tmem210 rna, Bpifb5 rna, Bcas1 rna, Mamld1 rna, 4933411K16Rik rna, Mfge8 rna, Tead3 rna, Cope rna, P4htm rna, Dnttip1 rna, Rab11fip2 rna, Dnajc10 rna, Src rna, Fbxo28 rna, Fstl4 rna, Mrpl15 rna, Zc3h10 rna, Mob3b rna, Mt4 rna, Bdkrb1 rna, Hmox1 rna, 6030452D12Rik rna, Ubr3 rna, Ikbke rna, Ctnna1 rna, Dcaf7 rna, Kndc1 rna, Camk1g rna, Dcaf5 rna, Hira rna, Ranbp2 rna, Kpnb1 rna, Mink1 rna, BC025446 rna, 1700019G17Rik rna, Ddx17 rna, Taar9 rna, Pgf rna, Mapk8ip2 rna, Rps2 rna, Slc25a4 rna, Chid1 rna, Slc25a1 rna, Pycrl rna, Tmprss3 rna, Gm6460 rna, Draxin rna, Tnxb rna, Fus rna, Rangap1 rna, Stk17b rna, Gtpbp6 rna, Fgfr4 rna, Miox rna, 2310061C15Rik rna, Tnrc6c rna, Nlrc5 rna, Epn1 rna, Dlst rna, Neu1 rna, Asb13 rna, Rere rna, Luc7l2 rna, Srsf1 rna, Ccnc rna, Ebf4 rna, Chd4 rna, Mknk2 rna, Hadh rna, Scarf2 rna, 2310036O22Rik rna, Acsf2 rna, Cxcr4 rna, Ddi2 rna, Mtch2 rna, Zfp692 rna, Ifngr2 rna, March6 rna, Rundc3a rna, Snhg3 rna, Kpna2 rna, Sox15 rna, BC005537 rna, Hdac10 rna, Pcsk7 rna, Npm3 rna, Pfkl rna, Gabarap rna, Serpina10 rna, Ddx51 rna, Sdk2 rna, Csnk1g2 rna, Pi4ka rna, Rnf115 rna, Sumo3 rna, Gnpat rna, Masp2 rna, Tbrg4 rna, Vamp2 rna, Sdf2l1 rna, Alg9 rna, Cth rna, Parvg rna, Tssk5 rna, Sh3rf1 rna, Zranb2 rna, Sec24c rna, Recql5 rna, Psmd6 rna, Parl rna, Rsl24d1 rna, Rnf5 rna, Mdn1 rna, Rab4b rna, Rexo1 rna, Thumpd3 rna, Atp13a2 rna, Pou2af1 rna, Timm23 rna, Chd3 rna, Tmbim6 rna, Ifrd2 rna, Srsf5 rna, Gnas rna, Smg5 rna, Hnrnpab rna, Mal rna, Pex19 rna, Srpr rna, Rnf4 rna, Olfr1163 rna, Traf2 rna, Bap1 rna, Aspa rna, Shisa5 rna, Acaca rna, Ddx50 rna, Olfr684 rna, Rbx1 rna, Coq6 rna, Dtnb rna, Eif4g1 rna, Morc2a rna, Opn5 rna, Anapc2 rna, Lrrc33 rna, Rabggtb rna, Pdia6 rna, Tcf3 rna, Glt8d1 rna, Wdr61 rna, Inhbb rna, Adnp2 rna, Ilf3 rna, Ubp1 rna, Ranbp3 rna, R3hdm1 rna, Mcm7 rna, Xrn2 rna, Hiat1 rna, Mcm4 rna, Pa2g4 rna, P2rx4 rna, Dand5 rna, Slc29a1 rna, Elovl1 rna, Ccna2 rna, Rbm38 rna, Dtymk rna, Appbp2 rna, ORF61 rna, Mef2d rna, Mkrn1 rna, Tkt rna, Ddx49 rna, Dgkz rna, Amy1 rna, Nat10 rna, Ankzf1 rna, Cabin1 rna, Ptp4a2 rna, Lactb2 rna, Pml rna, Imp3 rna, Polr2d rna, Bst2 rna, Emd rna, 2010204K13Rik rna, D4Wsu53e rna, Lrrc71 rna, Rcl1 rna, Arhgap23 rna, Ahcy rna, Bhlhe40 rna, Cyb5r1 rna, Bag3 rna, Ivns1abp rna, Lphn1 rna, Ak2 rna, Spcs3 rna, Tug1 rna, Nedd8 rna, B4galt1 rna, Pitpnm2 rna, 2410001C21Rik rna, Actc1 rna, Rasal1 rna, Rnf123 rna, TDPOZ1 rna, 1300001I01Rik rna, Xrcc6bp1 rna, Rer1 rna, Cyb5b rna, Pcnp rna, Stmn1 rna, Nup62 rna, Gna11 rna, Ncapd2 rna, Dpp7 rna, Vipas39 rna, Arfgap1 rna, Cd72 rna, Mll2 rna, Klhdc2 rna, Mll3 rna, Rmnd1 rna, 2810008D09Rik rna, Wdr77 rna, Slc35c2 rna, Tlk2 rna, Pdcd6 rna, Irf3 rna, Rgl2 rna, Rrnad1 rna, Clk1 rna, BC005624 rna, Zcchc17 rna, Fermt3 rna, Dync1li1 rna, Ing4 rna, Ace rna, Mettl22 rna, Tef rna, Dnaja3 rna, Pafah1b3 rna, Pdcd11 rna, Atp2a1 rna, Sall1 rna, Ctsa rna, Atg4d rna, Rbm6 rna, Slc25a12 rna, Psmb7 rna, Dctn2 rna, Ino80 rna, Chtop rna, Fbxl3 rna, Bmi1 rna, Csnk1d rna, Arl1 rna, Clcn4-2 rna, Tuba3a rna, Oxct1 rna, Trim25 rna, Tbc1d23 rna, Pnp rna, Mbtd1 rna, Trim11 rna, Akt3 rna, Kif1c rna, Prpsap1 rna, Smap2 rna, Larp1 rna, Olfr456 rna, Supt4h1 rna, Spata2 rna, Uhrf1bp1l rna, Sae1 rna). rna immunoprecipitation, B cell, spleen, PMID 23553835